ZDB-PUB-170214-207 vascular development
GO-CAM causal activity model. Organism: Danio rerio.

Activities:
1. activity of agap2 [mutant phenotype: PMID 25739401]
   is causally upstream of or within, positive effect (+) vasculature development [mutant phenotype: PMID 25739401]

2. activity of agap2 [mutant phenotype: PMID 25739401]
   is causally upstream of or within, positive effect (+) heart development [mutant phenotype: PMID 25739401]

3. activity of linc.alien [mutant phenotype: PMID 25739401]
   is causally upstream of or within, positive effect (+) vasculature development [mutant phenotype: PMID 25739401]

4. activity of linc.alien [mutant phenotype: PMID 25739401]
   is causally upstream of or within, positive effect (+) heart development [mutant phenotype: PMID 25739401]

5. activity of ZDB-LINCRNAG-190911-1 [mutant phenotype: PMID 25739401]
   is causally upstream of or within, positive effect (+) vasculature development [mutant phenotype: PMID 25739401]

6. activity of ZDB-LINCRNAG-190911-1 [mutant phenotype: PMID 25739401]
   is causally upstream of or within, positive effect (+) heart development [mutant phenotype: PMID 25739401]

Gene products: ZDB-LINCRNAG-190911-1, agap2, linc.alien